Role of ACE (angiotensin-converting enzyme)-2 in the pathogenesis of coronavirus disease 2019 (COVID-19)
Could Renin-Angiotensin System Inhibitors Be Protective From Severe COVID-19?. Robert M. Carey. Hypertension. 2021 Mar 3;77(3):843-845. PMC7884239, F1

Schematic diagram of the role of ACE (angiotensin-converting enzyme)-2 in the pathogenesis of coronavirus disease 2019 (COVID-19). The severe acute respiratory coronavirus 2 (SARS-Cov-2) viral spike protein (red symbols) binds to the extracellular domain of ACE-2, and the virus and ACE-2 are internalized enabling viral entry into cells and reducing ACE-2 activity. Extracellular ACE-2 also is shed into the circulation during the process of SARS-CoV-2 infection by an ADAM-17 (A disintegrin and metalloproteinase-17)–dependent process. The net effect is increased action of Ang II (angiotensin II) at AT1Rs (Ang II type 1 receptors) promoting detrimental inflammatory responses and reduced Ang (1–7) (angiotensin (1–7)) formation and consequent activity at the Mas receptor—a beneficial counterregulatory receptor of the renin-angiotensin system. ACE inhibitors and angiotensin receptor blockers (ARBs) upregulate the protective ACE-2 pathway and downregulate the detrimental Ang II-AT1R pathway, theoretically protecting the infected host from COVID-19. ACE indicates angiotensin converting enzyme; and ROS, reactive oxygen species.

Possible Homo sapiens genes, matched automatically to the figure's text: ACE2, ACE, AR, ADAM17
